Organism: Homo sapiens

Regulation collected from pathway and interaction resources:
1. Signalling regulators without a cited paper, each activates [this gene product]: ARAF, BMX, CSNK1E, DYRK2, NPR2, RIOK1, RPS6KA2, SCYL2, STK17A, TBK1, TGFBR2, TNNI3K, TTK, TYK2 [Wang]; BUB1, CSNK1G1, CSNK2A1, DYRK4, MAP4K2, NEK3, NEK6, PDK3, PIM2, PRKACA, RIPK3, RPS6KA4 [PhosphoNetworks, Wang]
2. AR (Androgen receptor) regulates transcription of [this gene product] [HTRIdb; PMID 20610535]

Intercellular roles and location: intracellular

Target: PAXBP1
Identifier: Q9Y5B6
Protein name: PAX3- and PAX7-binding protein 1